# 2-Carboxy-D-arabinitol
KEGG compound C03215

[Properties]
Formula: C6H12O7
Exact mass: 196.0583
Mol weight: 196.16

[Reactions]
2-Carboxy-D-arabinitol 1-phosphate + H2O <=> 2-Carboxy-D-arabinitol + Orthophosphate (R04167, EC 3.1.3.63)

[Cross-references]
PubChem: 6088
KNApSAcK: C00001124
